Reaction: Undecaprenyl-diphosphate-galactose-rhamnose-mannose-abequose + Undecaprenyl-diphosphate-O-antigene-8x = undecaprenyl diphosphate + Undecaprenyl-diphosphate-O-antigene-9x
Not balanced or not checked.

The same reaction in each source database:
- BiGG: H+ + Undecaprenyl diphosphate + Undecaprenyl-diphosphate-O-antigene-9x = Undecaprenyl-diphosphate-galactose-rhamnose-mannose-abequose + Undecaprenyl-diphosphate-O-antigene-8x

Names: O antigen polymerase 8 periplasm

Source identifiers: BiGG OAP8pp
MetaNetX MNXR102130
